Reaction: NADP+ + 3alpha,21-Dihydroxy-5beta-pregnane-11,20-dione <-> H+ + NADPH + 21-Hydroxy-5beta-pregnane-3,11,20-trione (SABIO-RK)
Pathways: Steroid hormone biosynthesis
KEGG Reaction: R04843